Protein: APH1A (aph-1A gamma-secretase subunit)
Species: Homo sapiens
Database: PhosphoSitePlus regulatory sites
Protein type: Apoptosis; Endoplasmic reticulum; Membrane protein, integral; Membrane protein, multi-pass
UniProt: Q96BI3

Modified sites with a known effect (4):
- S103 phosphorylation: KADEGLAsLSEDGRS | domain Aph-1 | function: molecular association, regulation; enzymatic activity, altered | protein binding: ARRB2 (induced) | PMID 35858570
- S110 phosphorylation: SLSEDGRsPISIRQM | domain Aph-1 | function: molecular association, regulation; enzymatic activity, altered | protein binding: ARRB2 (induced) | PMID 35858570
- S251 phosphorylation: LCRRQEDsRVMVYSA | function: molecular association, regulation; enzymatic activity, altered | protein binding: ARRB2 (induced) | PMID 35858570
- S257 phosphorylation: DSRVMVYsALRIPPE | function: molecular association, regulation; enzymatic activity, altered | protein binding: ARRB2 (induced) | PMID 35858570
